SAMD7 (Homo sapiens): relations recorded in Comparative Toxicogenomics Database
Pathway Commons computed the links between genes from records about chemicals. Many just mean that two genes share a chemical or a treatment in the cited papers.

SAMD7 is affected by CGP 52608 [PMID 28238834]; aflatoxin B1 [PMID 30157460]; permethrin [PMID 37047231].
SAMD7 is in a complex with RORA.